Adenosylcobalamin biosynthesis in Prochlorococcus marinus (strain MIT 9312)

Class: Cofactor biosynthesis

Member: Cobyric acid synthase, gene cobQ (PMT9312_1259), UniProt Q319X7
  Function: Catalyzes amidations at positions B, D, E, and G on adenosylcobyrinic A,C-diamide. NH(2) groups are provided by glutamine, and one molecule of ATP is hydrogenolyzed for each amidation.
  Evidence for the pathway: by sequence model

Sub-pathway: cob(II)yrinate a,c-diamide from sirohydrochlorin (anaerobic route)
Step 6 of 10: Cobalt-precorrin-5B C(1)-methyltransferase, gene cbiD (PMT9312_0036), UniProt Q31DE8, EC 2.1.1.195
  Co-precorrin-5B + S-adenosyl-L-methionine = Co-precorrin-6A + S-adenosyl-L-homocysteine [RHEA:26285]
  Function: Catalyzes the methylation of C-1 in cobalt-precorrin-5B to form cobalt-precorrin-6A.
  Evidence for the pathway: by sequence model
